Protein: Trp53 (transformation related protein 53)
Species: Mus musculus
Database: PhosphoSitePlus regulatory sites
Protein type: Activator; DNA-binding; Motility/polarity/chemotaxis; Nuclear receptor co-regulator; Transcription factor; Tumor suppressor
UniProt: Q80ZA1

Modified sites with a known effect (7):
- S18 phosphorylation: ISLELPLsQETFSGL | domain P53_TAD | process: carcinogenesis, altered; cell motility, altered | note: decrease in the growth of p53S18A MEFs with the loss of Atm, lymphomas in  100%  Atm-/-, p53 S18A/S18A mice | PMID 21980358
- K98 acetylation: SSFVPSQkTYQGNYG | domain P53 | process: carcinogenesis, inhibited; transcription, induced | PMID 27705786
- K117 acetylation: FLQSGTAkSVMCTYS | domain P53 | process: transcription, induced | PMID 27705786
- K161 acetylation: VRAMAIYkKSQHMTE | domain P53 | process: transcription, induced | PMID 27705786
- K162 acetylation: RAMAIYKkSQHMTEV | domain P53 | process: transcription, induced | PMID 27705786
- K317 acetylation: SASPPQKkKPLDGEY | domain P53_tetramer | function: intracellular localization; protein conformation | process: apoptosis, inhibited | note: induces localization and conformational activation of Bax | PMID 22696202
- K375 sumoylation: RAFQALIkEESPNC_ | function: protein stabilization; intracellular localization | process: apoptosis, induced; transcription, induced | PMID 23696846
